Automatic matches of the figure's words to Homo sapiens gene names (unchecked): PTEN, PDK1, IRS2, IRS1, RICTOR, GRB2, MDM2, BAD, CASP9, RHEB, TSC2, MTOR, GSK3B, MYC, FOS, CTNNB1, JUN, APP

Caption: Insulin binds extracellular α-subunits of the insulin receptor (IR), leading to dimerization and autophosphorylation of β-subunits and activation of its kinase activity. The IR phosphorylates select tyrosine residues (pY) on insulin receptor substrate 1 (IRS1) and IRS2, leading to exposure of binding sites for signalling partners. IRS1 and IRS2 recruit and activate the phosphoinositide 3-kinase (PI3K) complex, which then phosphorylates and activates AKT, the major node of the insulin signalling cascade, as well as protein kinase Cζ (PKCζ) and PKCλ. Activated AKT has many downstream effects: of greatest relevance to systemic glucose control, AKT phosphorylates AKT substrate of 160 kDa (AS160; also known as TBC1D4), which controls the translocation of glucose transporter type 4 (GLUT4) to the cell membrane for uptake of glucose into muscle, adipose and some neurons. AKT-mediated activation of mTOR and the downstream targets of mTOR serves to regulate protein and lipid synthesis and many aspects of cell metabolism, growth, survival and autophagy. Phosphorylation of glycogen synthase kinase 3β (GSK3β) by AKT inhibits the constitutive activity of this key kinase. GSK3β has many protein substrates, such as glycogen synthase, β-catenin, microtubule-associated proteins (including tau), intermediate filaments, cAMP-responsive element-binding protein (CREB) and others. Through these diverse proteins, insulin and GSK3β signalling play important parts in the regulation of cellular proliferation, migration, glucose regulation, apoptosis and neuroplasticity. AKT kinase activity also directly activates proteins such as inhibitor of nuclear factor-κB kinase (IKK), CREB and E3 ubiquitin-protein ligase Mdm2 (MDM2) to regulate transcription, cytokine production and cell survival, and it directly inhibits selected proteins, including regulators of apoptosis (Bcl2-associated agonist of cell death (BAD) and caspase 9 (CASP9)) and Forkhead box protein (FOX) transcription factors. Independent of IRS1 and IRS2 and AKT, IR kinase activity initiates the activation of the mitogen-activated protein kinase (MAPK) pathway, which is especially important for regulating the transcription of CREB, Myc proto-oncogene protein (MYC) and ribosomal protein S6 kinase 2 (RSK2; also known as S6Kα3), affecting cell proliferation, differentiation, innate and adaptive immune function and neuroplasticity. Importantly, AKT, GSK3β, mTOR and MAPK themselves provide feedback autoregulation of IRS1 and IRS2, inhibiting their activity through site-specific serine phosphorylation. 4EBP, eukaryotic translation initiation factor 4E binding protein; APP, amyloid precursor protein; EIF4G, eukaryotic translation initiation factor 4γ; FOS, proto-oncogene c-Fos; GRB2, growth factor receptor-bound protein 2; JUN, transcription factor AP-1; MEK, MAPK/ERK kinase (also known as MAPKK); MNK, MAP kinase signal-interacting kinase (also known as MKNK); NFAT, nuclear factor of activated T cells; p70S6Kβ, p70 ribosomal S6 kinase β (also known as S6Kβ2); p90S6K, 90 kDa ribosomal protein S6 kinase 1 (also known as S6Kα1); PDK1, 3-phophoinositide-dependent protein kinase 1; PGC1, PPARγ coactivator 1; PIP2, phosphatidylinositol 4,5-bisphosphate; PIP3, phosphatidylinositol (3,4,5)-trisphosphate; PPAR, peroxisome proliferator-activated receptor; RICTOR, rapamycin-insensitive companion of mTOR; SHC, SHC-transforming protein; SKAR, S6K1 Aly/REF-like target (also known as POLDIP3); SOS, son of sevenless homologue; SREBP, sterol regulatory element-binding protein; TSC1, hamartin; TSC2, tuberin.
Paper: Brain insulin resistance in type 2 diabetes and Alzheimer disease: concepts and conundrums. Steven E. Arnold, et al. Nat Rev Neurol. 2018 Mar;14(3):168-181. PMC6098968, F1
Pathway figure: Brain insulin resistance in type 2 diabetes and Alzheimer disease: concepts and conundrums
